A stylized diagram of the flavonoid biosynthetic pathway
Light-induced vegetative anthocyanin pigmentation in Petunia. Nick W. Albert, et al. J Exp Bot. 2009 May;60(7):2191-2202. PMC2682507, F1

A stylized diagram of the flavonoid biosynthetic pathway. CHS is the first committed step towards flavonoid production, leading to the production of the major flavonoids, flavonols, and anthocyanins. Abbreviations: PAL, phenylalanine ammonia lyase; CHS, chalcone synthase; CHI, chalcone isomerase; F3H, flavanone 3-hydroxylase; FLS, flavonol synthase; DFR, dihydroflavonol 4-reductase; ANS, anthocyanidin synthase; GT, glycosyltransferases.

Text mining of the figure suggests these Homo sapiens genes: LYST
